Kinetic measurements of one enzymatic reaction
Oryctolagus cuniculus: glycerol-3-phosphate dehydrogenase (NAD+) (EC 1.1.1.8).
  - forward direction; rate law Michaelis-Menten; pH 9, 22 °C; kcat 0.1333 s^-1, Km(L-1-Fluorodeoxyglycerol 3-phosphate) 0.0075 ± 0.001 M, concentration(NAD+) 0.001 M, concentration(unknown compound) 1e-06 M

Reaction: NAD+ + L-1-Fluorodeoxyglycerol 3-phosphate <-> NADH + H+ + 1-Fluoro-3-hydroxyacetonephosphate (SABIO-RK)